MNXR161284: Phospholipid: diacylglycerol acyltransferase (16:1(9Z)/20:5(5Z,8Z,11Z,14Z,17Z)/18:3(6Z,9Z,12Z))

Reaction: 1,2-Diacyl-sn-glycerol(16:1(9Z)/20:5(5Z,8Z,11Z,14Z,17Z)) + Phosphatidylethanolamine(16:0/18:3(6Z,9Z,12Z)) = Triacylglycerol (16:1(9Z)/20:5(5Z,8Z,11Z,14Z,17Z)/18:3(6Z,9Z,12Z)) + 1-hexadecanoyl-sn-glycero-3-phosphoethanolamine
Not balanced or not checked.

The same reaction in each source database:
- BiGG PLDAGAT_HDE_EPA_GLNA_PE_10_c (Phospholipid: diacylglycerol acyltransferase (16:1(9Z)/20:5(5Z,8Z,11Z,14Z,17Z)/18:3(6Z,9Z,12Z))): 1-Acyl-sn-glycero-3-phosphoethanolamine (n-C16:0) + Triacylglycerol (16:1(9Z)/20:5(5Z,8Z,11Z,14Z,17Z)/18:3(6Z,9Z,12Z)) = 1,2-Diacyl-sn-glycerol(16:1(9Z)/20:5(5Z,8Z,11Z,14Z,17Z)) + Phosphatidylethanolamine(16:0/18:3(6Z,9Z,12Z))
